Pathway figure: Proposed cell signaling network during high cholesterol-induced neural lesion
Paper: Broad DNA repair responses in neural injury are associated with activation of the IL-6 pathway in cholesterol-fed rabbits. Min Wu, et al. J Neurochem. ;111(4):1011-1021. PMC3740574, Figure 6

Caption: Proposed cell signaling network during high cholesterol-induced neural lesion. Cholesterol-induced oxidation initiates global DNA repair responses for repairing the DNA damage, which may influence the cytokines used to control inflammation. Some interactions, such as the one between OGG1 and XPB, may be specifically required for containing the stressful condition, particularly by regulating IL-6.
